Organism: Homo sapiens

## Subunits
Integrator complex subunit 11 (CPSF3L, UniProt Q5TA45), EC 3.1.27.-. Catalytic component of the Integrator complex, a complex involved in the small nuclear RNAs (snRNA) U1 and U2 transcription and in their 3'-box-dependent processing. The Integrator complex is associated with the C-terminal domain (CTD) of RNA polymerase II largest subunit (POLR2A) and is recruited to the U1 and U2 snRNAs genes. Mediates the snRNAs 3' cleavage.
Integrator complex subunit 1 (INTS1, UniProt Q8N201). Component of the Integrator complex, a complex involved in the small nuclear RNAs (snRNA) U1 and U2 transcription and in their 3'-box-dependent processing. The Integrator complex is associated with the C-terminal domain (CTD) of RNA polymerase II largest subunit (POLR2A) and is recruited to the U1 and U2 snRNAs genes.
Integrator complex subunit 10 (INTS10, UniProt Q9NVR2). Component of the Integrator complex, a complex involved in the small nuclear RNAs (snRNA) U1 and U2 transcription and in their 3'-box-dependent processing. The Integrator complex is associated with the C-terminal domain (CTD) of RNA polymerase II largest subunit (POLR2A) and is recruited to the U1 and U2 snRNAs genes.
Integrator complex subunit 12 (INTS12, UniProt Q96CB8). Component of the Integrator complex, a complex involved in the small nuclear RNAs (snRNA) U1 and U2 transcription and in their 3'-box-dependent processing. The Integrator complex is associated with the C-terminal domain (CTD) of RNA polymerase II largest subunit (POLR2A) and is recruited to the U1 and U2 snRNAs genes.
Integrator complex subunit 2 (INTS2, UniProt Q9H0H0). Component of the Integrator complex, a complex involved in the small nuclear RNAs (snRNA) U1 and U2 transcription and in their 3'-box-dependent processing. The Integrator complex is associated with the C-terminal domain (CTD) of RNA polymerase II largest subunit (POLR2A) and is recruited to the U1 and U2 snRNAs genes.
Integrator complex subunit 3 (INTS3, UniProt Q68E01). Component of the Integrator complex. The Integrator complex is involved in the small nuclear RNAs (snRNA) U1 and U2 transcription and in their 3'-box-dependent processing. The Integrator complex is associated with the C-terminal domain (CTD) of RNA polymerase II largest subunit (POLR2A) and is recruited to the U1 and U2 snRNAs genes.
Integrator complex subunit 4 (INTS4, UniProt Q96HW7). Component of the Integrator complex, a complex involved in the small nuclear RNAs (snRNA) U1 and U2 transcription and in their 3'-box-dependent processing. The Integrator complex is associated with the C-terminal domain (CTD) of RNA polymerase II largest subunit (POLR2A) and is recruited to the U1 and U2 snRNAs genes.
Integrator complex subunit 5 (INTS5, UniProt Q6P9B9). Component of the Integrator complex, a complex involved in the small nuclear RNAs (snRNA) U1 and U2 transcription and in their 3'-box-dependent processing. The Integrator complex is associated with the C-terminal domain (CTD) of RNA polymerase II largest subunit (POLR2A) and is recruited to the U1 and U2 snRNAs genes.
Integrator complex subunit 6 (INTS6, UniProt Q9UL03). Component of the Integrator complex, a complex involved in the small nuclear RNAs (snRNA) U1 and U2 transcription and in their 3'-box-dependent processing. The Integrator complex is associated with the C-terminal domain (CTD) of RNA polymerase II largest subunit (POLR2A) and is recruited to the U1 and U2 snRNAs genes. May have a tumor suppressor role; an ectopic expression suppressing tumor cell growth.
Integrator complex subunit 7 (INTS7, UniProt Q9NVH2). Component of the Integrator complex, a complex involved in the small nuclear RNAs (snRNA) U1 and U2 transcription and in their 3'-box-dependent processing. The Integrator complex is associated with the C-terminal domain (CTD) of RNA polymerase II largest subunit (POLR2A) and is recruited to the U1 and U2 snRNAs genes. Plays a role in DNA damage response (DDR) signaling during the S phase.
Integrator complex subunit 8 (INTS8, UniProt Q75QN2). Component of the Integrator complex, a complex involved in the small nuclear RNAs (snRNA) U1 and U2 transcription and in their 3'-box-dependent processing. The Integrator complex is associated with the C-terminal domain (CTD) of RNA polymerase II largest subunit (POLR2A) and is recruited to the U1 and U2 snRNAs genes.
Integrator complex subunit 9 (INTS9, UniProt Q9NV88). Component of the Integrator complex, a complex involved in the small nuclear RNAs (snRNA) U1 and U2 transcription and in their 3'-box-dependent processing. The Integrator complex is associated with the C-terminal domain (CTD) of RNA polymerase II largest subunit (POLR2A) and is recruited to the U1 and U2 snRNAs genes.
DNA-directed RNA polymerase II subunit RPB1 (POLR2A, UniProt P24928), EC 2.7.7.6; 2.7.7.48. DNA-dependent RNA polymerase catalyzes the transcription of DNA into RNA using the four ribonucleoside triphosphates as substrates. Largest and catalytic component of RNA polymerase II which synthesizes mRNA precursors and many functional non-coding RNAs. Forms the polymerase active center together with the second largest subunit. Pol II is the central component of the basal RNA polymerase II transcription machinery. It is composed of mobile elements that move relative to each other. RPB1 is part of the core element with the central large cleft, the clamp element that moves to open and close the cleft and the jaws that are thought to grab the incoming DNA template. At the start of transcription, a single stranded DNA template strand of the promoter is positioned within the central active site cleft of Pol II. A bridging helix emanates from RPB1 and crosses the cleft near the catalytic site and is thought to promote translocation of Pol II by acting as a ratchet that moves the RNA-DNA hybrid through the active site by switching from straight to bent conformations at each step of nucleotide addition. During transcription elongation, Pol II moves on the template as the transcript elongates. Elongation is influenced by the phosphorylation status of the C-terminal domain (CTD) of Pol II largest subunit (RPB1), which serves as a platform for assembly of factors that regulate transcription initiation, elongation, termination and mRNA processing. Acts as a RNA-dependent RNA polymerase when associated with small delta antigen of Hepatitis delta virus, acting both as a replicate and transcriptase for the viral RNA circular genome.
DNA-directed RNA polymerase II subunit RPB2 (POLR2B, UniProt P30876), EC 2.7.7.6. DNA-dependent RNA polymerase catalyzes the transcription of DNA into RNA using the four ribonucleoside triphosphates as substrates. Second largest component of RNA polymerase II which synthesizes mRNA precursors and many functional non-coding RNAs. Proposed to contribute to the polymerase catalytic activity and forms the polymerase active center together with the largest subunit. Pol II is the central component of the basal RNA polymerase II transcription machinery. It is composed of mobile elements that move relative to each other. RPB2 is part of the core element with the central large cleft, the clamp element that moves to open and close the cleft and the jaws that are thought to grab the incoming DNA template (By similarity).

Enzyme or complex: Integrator-RNAPII complex